Ligand: Prednicarbate
Organism: Homo sapiens

Receptors in cell-cell communication lists:
1. NR3C1 (Glucocorticoid receptor): listed by MetaLinksDB; metabolite binding; score 800; score 833; metabolite activation